MNXR129802: fructose-bisphosphate aldolase

Reaction: D-arabinose 5-phosphate (MNXM1137677) + 4 H(+) (MNXM1) + dihydroxyacetone phosphate (MNXM77) = D-Glycero-D-ido-octulose 1,8-bisphosphate (MNXM167560)
Mass and charge balanced.
Compounds:
- D-arabinose 5-phosphate (MNXM1137677; chebi:57693), C5H9O8P, charge -2, SMILES O=C[C@@H](O)[C@H](O)[C@H](O)COP(=O)([O-])[O-]
- H(+) (MNXM1; mnx:PROTON), H, charge 1, SMILES [H+]
- dihydroxyacetone phosphate (MNXM77; chebi:57642), C3H5O6P, charge -2, SMILES O=C(CO)COP(=O)([O-])[O-]
- D-Glycero-D-ido-octulose 1,8-bisphosphate (MNXM167560; sabiorkM:25463), C8H18O14P2, charge 0, SMILES O=C(COP(=O)(O)O)[C@@H](O)[C@H](O)[C@@H](O)[C@H](O)[C@@H](O)COP(=O)(O)O
EC numbers: 4.1.2.13 (fructose-bisphosphate aldolase)

The same reaction in each source database:
- SABIO-RK 10528: D-Glycero-D-ido-octulose 1,8-bisphosphate = Glycerone phosphate + D-Arabinose 5-phosphate
